# Brocrinat (USAN/INN)
KEGG drug D03159

Properties
Formula: C15H9BrFNO4
Exact mass: 364.9699
Mol weight: 366.14

Efficacy
Diuretic

Cross-references
CAS: 72481-99-3
PubChem: 17397313
LigandBox: D03159
NIKKAJI: J22.647E
